MNXR184599: methylenetetrahydrofolate reductase (ferredoxin)

Reaction: a 5-methyltetrahydrofolate + 2 Oxidized-ferredoxins = a 5,10-methylenetetrahydrofolate + 2 Reduced-ferredoxins
Not balanced or not checked.
EC numbers: 1.5.7.1 (methylenetetrahydrofolate reductase (ferredoxin))

The same reaction in each source database:
- ModelSEED rxn42418: 2 Oxidized-ferredoxins + 5-METHYL-THF-GLU-N = 2 H+ + METHYLENE-THF-GLU-N + 2 Reduced-ferredoxins
